A drug

Properties
Formula: C50H71N13O12. (C2H4O2)n

Efficacy
Antihypotensive, Vasoconstrictor, Angiotensin II receptor agonist

Targets
AGTR1
AGTR2

Pathways of the targets
Calcium signaling pathway (hsa04020)
Neuroactive ligand-receptor interaction (hsa04080)
Adrenergic signaling in cardiomyocytes (hsa04261)
Vascular smooth muscle contraction (hsa04270)
Renin-angiotensin system (hsa04614)
Renin secretion (hsa04924)

The drug described above: Angiotensin II acetate (USAN)
KEGG drug D11142
Also called: Giapreza (TN)

Classification
Anatomical Therapeutic Chemical (ATC) classification > C CARDIOVASCULAR SYSTEM > C01 CARDIAC THERAPY > C01C CARDIAC STIMULANTS EXCL. CARDIAC GLYCOSIDES > C01CX Other cardiac stimulants > C01CX09 Angiotensin II
Target-based classification of drugs > G Protein-coupled receptors > Rhodopsin family > Angiotensin > AGTR1
Target-based classification of drugs > G Protein-coupled receptors > Rhodopsin family > Angiotensin > AGTR2
New drug approvals in Europe [br08329.html] > European public assessment reports (EPAR) authorised medicine

Comment
ATC code: C01CX09
Product: D11142<US>

Cross-references
CAS: 68521-88-0
PubChem: 376219066
